Mind the dbGAP: The Application of Data Mining to Identify Biological Mechanisms
Mind the dbGAP: The Application of Data Mining to Identify Biological Mechanisms. Eric C. Wooten, et al. Mol Interv. 2011 Apr;11(2):95-102. PMC3086918, F1

Pathway analysis tools can use biological knowledge to focus the number of genetic markers for association analysis from millions of potential variants to a few thousand tightly focused on the trait under study. The initial hypothesis, based upon a known gene and/or a biological process, forms the basis for selecting Medical Subject Headings (MeSH), which are used to mine both the published literature and the Online Mendelian Inheritance in Man (OMIM) databases. This list is supplemented with genes that are differentially expressed in the setting of the tissue or trait of interest identified from analysis of Gene Expression Omnibus (GEO) microarray datasets. The Search Tool for the Retrieval of Interacting Genes/Proteins (STRING) facilitates this process by identifying likely pathway-related genes based on a wide array of knowledge-based interrelationships, including protein interaction, known co-regulation, and comparative genomics. These data-mining steps serve to generate a primary list of genes deemed biologically relevant to the trait under study. Analysis of pathway relationships further builds out the gene list as well as stratifies the gene list by identifying molecular relationships and key partners. All genetic markers present on fixed genotype platforms that are also contained within or nearby pathway genes (e.g., in upstream or downstream regulatory sequences) are then identified. Pathway SNPs that provide similar overall information content by virtue of being in high LD are removed to focus the list of markers and reduce the overall testing penalty. Finally, the refined list of Pathway SNPs is used to test genotype-phenotype associations in novel or dbGAP-derived datasets. ENG, endoglin; TGFB1, transforming growth factor–beta 1; DPM1, dolichyl-phosphate mannosyltransferase polypeptide 1; GCLC, glutamate-cysteine ligase; TNMD, tenomodulin; TSPAN6, tetraspanin 6; SCYL3, SCY1-like 3; FUCA2, fucosidase, alpha-L- 2; FGR, Gardner-Rasheed feline sarcoma viral (v-fgr) oncogene homolog; CFH, complement factor H; AXIN1, axin 1; C1orf112, chromosome 1 open reading frame 112; NFYA, nuclear transcription factor Y, alpha.

Candidate Homo sapiens genes, from OCR of the figure and alias matching: AXIN1, CFH, FGR, ENG, TGFB1, SCYL3, GCLC, TNMD
